Compound: 5-Fluorodeoxyuridine triphosphate
KEGG compound C21751

[Properties]
  Formula: C9H14FN2O14P3
  Exact mass: 485.9642
  Mol weight: 486.13

[Reactions]
  ATP + 5-Fluorodeoxyuridine diphosphate <=> ADP + 5-Fluorodeoxyuridine triphosphate (R11895, EC 2.7.4.6)
  5-Fluorodeoxyuridine triphosphate + H2O <=> 5-Fluorodeoxyuridine monophosphate + Diphosphate (R11896, EC 3.6.1.23)

[Pathways]
  Drug metabolism - other enzymes (map00983)

[Cross-references]
  PubChem: 354264345
  PDB-CCD: B7P[PDBj]
